EC 2.5.1.156: geranylfarnesylglycerol-phosphate geranylfarnesyltransferase (BRENDA)
MetaCyc pathways: C25,25 CDP-archaeol biosynthesis

Protein:
- APE_0159 (Q9YFU1); Aeropyrum pernix [Yoshida 2018]

Natural substrates and products:
- all-trans-pentaprenyl diphosphate + sn-3-O-(farnesylgeranyl)glycerol 1-phosphate -> 2,3-bis-O-(geranylfarnesyl)-sn-glycerol 1-phosphate + diphosphate; Aeropyrum pernix [Yoshida 2018]

Substrates and products:
- all-trans-pentaprenyl diphosphate + sn-3-O-(farnesylgeranyl)glycerol 1-phosphate -> 2,3-bis-O-(geranylfarnesyl)-sn-glycerol 1-phosphate + diphosphate (the enzyme cannot accept sn-3-(O-geranylgeranyl)glycerol 1-phosphate as the prenyl donor); Aeropyrum pernix [Yoshida 2018]

Metals and ions:
- Mg2+ (requires a divalent metal cation, such as Mg2+); Aeropyrum pernix [Yoshida 2018]

Function:
- physiological function (the enzyme carries out the second prenyltransfer reaction involved in the formation of C25,C25 membrane diether-lipids in some archaea); Aeropyrum pernix [Yoshida 2018]

Names used:
- 2,3-bis-O-(farnesylgeranyl)-sn-glycerol 1-phosphate synthase; Aeropyrum pernix [Yoshida 2018]
- 2,3-di-O-farnesylgeranylglyceryl synthase; Aeropyrum pernix [Yoshida 2018]
- DGFGP synthase; Aeropyrum pernix [Yoshida 2018]
- digeranylfarnesylglyceryl phosphate synthase; Aeropyrum pernix [Yoshida 2018]

References:
[Yoshida 2018] Yoshida, R.; Yoshimura, T.; Hemmi, H. Biosynthetic machinery for C25,C25-diether archaeal lipids from the hyperthermophilic archaeon Aeropyrum pernix (2018), Biochem. Biophys. Res. Commun., 497, 87-92 .